7 reactions in ModelSEED biochemistry, ordered through shared intermediates.

1. NAD + Phenylcarbinol <=> NADH + H+ + Benzaldehyde
  Aromatic alcohol:NAD+ oxidoreductase, rxn01293; EC 1.1.1.90; dG'0 2.4 +/- 1.1 kcal/mol (openTECR)
2. H2O + NAD + Benzaldehyde => NADH + 2 H+ + Benzoate
  Benzaldehyde:NAD+ oxidoreductase, rxn01032; EC 1.2.1.28, 1.2.1.29; dG'0 -8.2 +/- 0.4 kcal/mol (eQuilibrator)
3. Phenylcarbinol => Saligenin
  RXN-12256.c, rxn22715
4. UDP-glucose + Saligenin => UDP + H+ + Salicin
  UDPglucose:salicyl-alcohol beta-D-glucosyltransferase, rxn02538; EC 2.4.1.172; dG'0 -18.4 +/- 0.5 kcal/mol (eQuilibrator)
5. Salicylaldehyde + Donor-H2 <=> Saligenin + Acceptor
  RXN-12254.c, rxn22713; EC 1.-.-.-
6. Saligenin + UDP-GLUCOSE => UDP + H+ + Salicin
  UDPglucose:salicyl alcohol phenyl-glucosyltransferase, rxn27098; EC 2.4.1.172; dG'0 -19.1 +/- 0.4 kcal/mol (eQuilibrator)
7. Benzaldehyde => Salicylaldehyde
  RXN-12261.c, rxn22721

These steps belong to the MetaCyc pathway salicin biosynthesis.
Classes: Benzoate Biosynthesis; Aromatic Compound Biosynthesis